Curated chemical-gene interactions, Comparative Toxicogenomics Database
Organism: Oryzias latipes

Effects on cell and tissue processes:
- the compound results in increased negative regulation of fertilization, in Ovum (PMID 33486801)

Compound: Levonorgestrel (MeSH D016912)
